# MOCO_RNA_motif regulon

Organism: Clostridium bartlettii DSM 16795
Source: RegPrecise 3
Regulator type: RNA regulatory element
Size: 7 genes in 1 operons
Method: comparative genomics reconstruction; positions are relative to the first gene's start codon

Regulated operons:
- moeA-mobB-moeA-moaC-moaA-moaB-moaB. Element: AATTAAATATTCTCC... at -212 (score 65.7). Genes: moeA (CLOBAR_00261): Molybdopterin biosynthesis protein MoeA; mobB (CLOBAR_00262): Molybdopterin-guanine dinucleotide biosynthesis protein MobB; moeA (CLOBAR_00263): Molybdopterin biosynthesis protein MoeA; moaC (CLOBAR_00264): Molybdenum cofactor biosynthesis protein MoaC; moaA (CLOBAR_00265): Molybdenum cofactor biosynthesis protein MoaA; moaB (CLOBAR_00266): Molybdenum cofactor biosynthesis protein MoaB @ Molybdopterin biosynthesis Mog protein, molybdochelatase; moaB (CLOBAR_00267): Molybdenum cofactor biosynthesis protein MoaB @ Molybdopterin biosynthesis Mog protein, molybdochelatase (wtpC) / Molybdopterin-guanine dinucleotide biosynthesis protein MobB (moaB).

Biological process: Molybdopterin biosynthesis; Molybdenum homeostasis
Effector: Molybdenum
Regulator family: RF01055
Regulog: MOCO_RNA_motif - Clostridiaceae
